SynGO synapse annotation of Il1rap
Organism: Mus musculus
Type: Gene Ontology causal activity model
Rationale: Fig.8 IL-1RAcPb and IL-1RAcP (not shown) requires PTPδ for presynaptic differentiation. Experimental description: - Overexpressed 1RAcP is of mouse species: "The entire coding sequences of mouse IL-1RAcP, IL-1RAcPb, ..." "Cell cultures, transfection, and coculture assay. Primary cortical cultures were prepared from mice at postnatal day 0 (P0) essentially as described previously"
Gene products: Il1rap

Annotated activities:
1. activity of Il1rap [cell-based assay, confocal microscopy, over expression analysis: PMID 22357843]
   part of: trans-synaptic signaling by trans-synaptic complex (occurs in glutamatergic synapse (part of cerebral cortex)) [PMID 22357843]